Fluvastatin Action Pathway (SMP0000119, PW000274)

Organism: Homo sapiens
Category: Drug Action

Description:
Fluvastatin inhibits cholesterol synthesis via the mevalonate pathway by inhibiting 3-hydroxy-3-methylglutaryl-coenzyme A (HMG-CoA) reductase. HMG-CoA reductase is the enzyme responsible for the conversion of HMG-CoA to mevalonic acid, the rate-limiting step of cholesterol synthesis by this pathway. Fluvastatin bears a chemical resemblance to the reduced HMG-CoA reaction intermediate that is formed during catalysis. Fluvastatin was the first synthetically-prepared HMG-CoA reductase inhibitor. Although similar to lovastatin, simvastatin, and pravastatin, it has a shorter half-life, no active metabolites, extensive protein binding, and minimal CSF penetration. Cholesterol biosynthesis accounts for approximately 80% of cholesterol in the body; thus, inhibiting this process can significantly lower cholesterol levels.

Proteins:
Squalene monooxygenase (SQLE, Q14534); Lysosomal acid lipase/cholesteryl ester hydrolase (LIPA, P38571); Sterol O-acyltransferase 1 (SOAT1, P35610); Acetyl-CoA acetyltransferase, cytosolic (ACAT2, Q9BWD1); Lanosterol 14-alpha demethylase (CYP51A1, Q16850); Sterol-4-alpha-carboxylate 3-dehydrogenase, decarboxylating (NSDHL, Q15738); Squalene synthase (FDFT1, P37268); Methylsterol monooxygenase 1 (MSMO1, Q15800); Delta(14)-sterol reductase (TM7SF2, O76062); Lathosterol oxidase (SC5D, O75845); Lanosterol synthase (LSS, P48449); 3-keto-steroid reductase (HSD17B7, P56937); Farnesyl pyrophosphate synthase (FDPS, P14324); Geranylgeranyl pyrophosphate synthase (GGPS1, O95749); Mevalonate kinase (MVK, Q03426); Isopentenyl-diphosphate Delta-isomerase 1 (IDI1, Q13907); 3-beta-hydroxysteroid-Delta(8),Delta(7)-isomerase (EBP, Q15125); Delta(24)-sterol reductase (DHCR24, Q15392); Phosphomevalonate kinase (PMVK, Q15126); Diphosphomevalonate decarboxylase (MVD, P53602); 3-hydroxy-3-methylglutaryl-coenzyme A reductase (HMGCR, P04035)

Metabolites:
(S)-2,3-Epoxysqualene; (S)-5-Diphosphomevalonic acid; 24,25-Dihydrolanosterol; 3-Hydroxy-3-methylglutaryl-CoA; 3-Keto-4-methylzymosterol; 4,4-Dimethyl-5a-cholesta-8,24-dien-3-b-ol; 4,4-Dimethyl-5a-cholesta-8-en-3b-ol; 4,4-Dimethylcholesta-8,14,24-trienol; 4a-Methylzymosterol; 4a-Methylzymosterol-4-carboxylic acid; 5a-Cholest-8-en-3b-ol; 5a-Cholesta-7,24-dien-3b-ol; 7-Dehydrocholesterol; 7-Dehydrodesmosterol; 8-Dehydrocholesterol; Acetoacetyl-CoA; Acetyl-CoA; Adenosine diphosphate; Adenosine triphosphate; Carbon dioxide; Cholesterol; Cholesterol Ester; Coenzyme A; Desmosterol; Dimethylallylpyrophosphate; Farnesyl pyrophosphate; Fatty acid; Fluvastatin; Formic acid; Geranyl-PP; Isopentenyl pyrophosphate; Lanosterol; Lathosterol; Mevalonic acid; Mevalonic acid-5P; NADP; NADPH; Oxygen; Phosphate; Pyrophosphate; Squalene; Vitamin D3; Water; Zymosterol intermediate 2

Steps:
1. 2 Acetyl-CoA <=> Acetoacetyl-CoA + Coenzyme A; enzyme: Acetyl-CoA acetyltransferase, cytosolic (ACAT2); EC 2.3.1.9; in Cytoplasm
2. Water + Acetoacetyl-CoA + Acetyl-CoA => 3-Hydroxy-3-methylglutaryl-CoA + Coenzyme A; in Cytoplasm
3. 3-Hydroxy-3-methylglutaryl-CoA + NADPH => NADP + Mevalonic acid + Coenzyme A; enzyme: 3-hydroxy-3-methylglutaryl-coenzyme A reductase (HMGCR); EC 1.1.1.34; in Endoplasmic Reticulum
4. Adenosine triphosphate + Mevalonic acid => Mevalonic acid-5P + Adenosine diphosphate; enzyme: Mevalonate kinase (MVK); EC 2.7.1.36; in Cytoplasm
5. Adenosine triphosphate + Mevalonic acid-5P => (S)-5-Diphosphomevalonic acid + Adenosine diphosphate; enzyme: Phosphomevalonate kinase (PMVK); EC 2.7.4.2; in Peroxisome
6. Adenosine triphosphate + (S)-5-Diphosphomevalonic acid => Carbon dioxide + Isopentenyl pyrophosphate + Adenosine diphosphate + Phosphate; enzyme: Diphosphomevalonate decarboxylase (MVD); EC 4.1.1.33; in Cytoplasm
7. Isopentenyl pyrophosphate <=> Dimethylallylpyrophosphate; enzyme: Isopentenyl-diphosphate Delta-isomerase 1 (IDI1); EC 5.3.3.2; in Peroxisome
8. Dimethylallylpyrophosphate + Isopentenyl pyrophosphate => Geranyl-PP + Pyrophosphate; enzyme: Farnesyl pyrophosphate synthase (FDPS), Geranylgeranyl pyrophosphate synthase (GGPS1); in Cytoplasm
9. Isopentenyl pyrophosphate + Geranyl-PP => Farnesyl pyrophosphate + Pyrophosphate; enzyme: Geranylgeranyl pyrophosphate synthase (GGPS1), Farnesyl pyrophosphate synthase (FDPS); in Cytoplasm
10. 2 Farnesyl pyrophosphate + NADPH => Squalene + 2 Pyrophosphate + NADP; enzyme: Squalene synthase (FDFT1); EC 2.5.1.21; in Endoplasmic Reticulum Membrane
11. Oxygen + Squalene + NADPH => Water + (S)-2,3-Epoxysqualene + NADP; enzyme: Squalene monooxygenase (SQLE); EC 1.14.13.132; in Endoplasmic Reticulum Membrane
12. (S)-2,3-Epoxysqualene => Lanosterol; enzyme: Lanosterol synthase (LSS); EC 5.4.99.7; in Cytoplasm
13. Lanosterol + NADPH <=> 24,25-Dihydrolanosterol + NADP; enzyme: Delta(24)-sterol reductase (DHCR24); EC 1.3.1.72; in Endoplasmic Reticulum Membrane
14. Lanosterol + 3 Oxygen + 3 NADPH => 4 Water + Formic acid + 4,4-Dimethylcholesta-8,14,24-trienol + 3 NADP; enzyme: Lanosterol 14-alpha demethylase (CYP51A1); EC 1.14.13.70; in Endoplasmic Reticulum Membrane
15. NADPH + 4,4-Dimethylcholesta-8,14,24-trienol => 4,4-Dimethyl-5a-cholesta-8,24-dien-3-b-ol + NADP; enzyme: Delta(14)-sterol reductase (TM7SF2); EC 1.3.1.70; in Endoplasmic Reticulum Membrane
16. 4,4-Dimethyl-5a-cholesta-8,24-dien-3-b-ol + 3 Oxygen + 3 NADPH => 4 Water + 4a-Methylzymosterol-4-carboxylic acid + 3 NADP; enzyme: Methylsterol monooxygenase 1 (MSMO1); EC 1.14.13.72; in Endoplasmic Reticulum Membrane
17. 4a-Methylzymosterol-4-carboxylic acid + NADP => Carbon dioxide + NADPH + 3-Keto-4-methylzymosterol; enzyme: Sterol-4-alpha-carboxylate 3-dehydrogenase, decarboxylating (NSDHL); EC 1.1.1.170; in Endoplasmic Reticulum Membrane
18. NADPH + 3-Keto-4-methylzymosterol => 4a-Methylzymosterol + NADP; enzyme: 3-keto-steroid reductase (HSD17B7); in Endoplasmic Reticulum Membrane
19. 4a-Methylzymosterol => Zymosterol intermediate 2; spontaneous; in Cytoplasm
20. Zymosterol intermediate 2 + NADPH => 5a-Cholest-8-en-3b-ol + NADP; enzyme: Delta(24)-sterol reductase (DHCR24); EC 1.3.1.72; in Endoplasmic Reticulum Membrane
21. Zymosterol intermediate 2 => 5a-Cholesta-7,24-dien-3b-ol; enzyme: 3-beta-hydroxysteroid-Delta(8),Delta(7)-isomerase (EBP); EC 5.3.3.5; in Endoplasmic Reticulum Membrane
22. 5a-Cholesta-7,24-dien-3b-ol + NADPH <=> Lathosterol + NADP; enzyme: Delta(24)-sterol reductase (DHCR24); EC 1.3.1.72; in Endoplasmic Reticulum Membrane
23. Oxygen + Lathosterol + NADPH <=> 2 Water + 7-Dehydrocholesterol + NADP; enzyme: Lathosterol oxidase (SC5D); EC 1.14.21.6; in Endoplasmic Reticulum Membrane
24. 7-Dehydrocholesterol => Vitamin D3; spontaneous; in Cytoplasm
25. 7-Dehydrocholesterol => 8-Dehydrocholesterol; spontaneous; in Cytoplasm
26. NADPH + 7-Dehydrocholesterol => Cholesterol + NADP; enzyme: 3-beta-hydroxysteroid-Delta(8),Delta(7)-isomerase (EBP); EC 5.3.3.5; in Endoplasmic Reticulum Membrane
27. Cholesterol + Fatty acid => Water + Cholesterol Ester; enzyme: Sterol O-acyltransferase 1 (SOAT1) in Peroxisome, Lysosomal acid lipase/cholesteryl ester hydrolase (LIPA); EC 3.1.1.13; in Lysosome
28. Lathosterol => 5a-Cholest-8-en-3b-ol; enzyme: 3-beta-hydroxysteroid-Delta(8),Delta(7)-isomerase (EBP); EC 5.3.3.5; in Endoplasmic Reticulum Membrane
29. 5a-Cholesta-7,24-dien-3b-ol => 7-Dehydrodesmosterol; in Cytoplasm
30. 7-Dehydrodesmosterol + NADPH <=> 7-Dehydrocholesterol + NADP; enzyme: Delta(24)-sterol reductase (DHCR24); EC 1.3.1.72; in Endoplasmic Reticulum Membrane
31. 7-Dehydrodesmosterol => Desmosterol; in Cytoplasm
32. Desmosterol + NADPH <=> Cholesterol + NADP; enzyme: Delta(24)-sterol reductase (DHCR24); EC 1.3.1.72; in Endoplasmic Reticulum Membrane
33. 4,4-Dimethyl-5a-cholesta-8,24-dien-3-b-ol + NADPH => 4,4-Dimethyl-5a-cholesta-8-en-3b-ol + NADP; enzyme: Delta(24)-sterol reductase (DHCR24); EC 1.3.1.72; in Endoplasmic Reticulum Membrane

Regulation:
Inhibition (-): 3-hydroxy-3-methylglutaryl-coenzyme A reductase (HMGCR) [Endoplasmic Reticulum]; Fluvastatin inhibition of 3-hydroxy-3-methylglutaryl-coenzyme A reductase; Fluvastatin [Endoplasmic Reticulum]

Linked pathways:
Butyrate Metabolism (SMP0000073) via Acetoacetyl-CoA; Valine, Leucine, and Isoleucine Degradation (SMP0000032) via Acetyl-CoA; Bile Acid Biosynthesis (SMP0000035) via Cholesterol; Fatty Acid Metabolism (SMP0000051) via Acetyl-CoA; Fluvastatin inhibition of 3-hydroxy-3-methylglutaryl-coenzyme A reductase; Tryptophan Metabolism (SMP0000063) via Acetyl-CoA; Pyruvate Metabolism (SMP0000060) via Acetoacetyl-CoA, Acetyl-CoA; Steroidogenesis (SMP0000130) via Cholesterol

References:
PMID 12590887, PMID 22989091, PMID 2991281, PMID 14702039, PMID 7911016, PMID 14574404, PMID 1358203, PMID 7913309